Relations of Homo sapiens MIR3131 in Comparative Toxicogenomics Database, through Pathway Commons

MIR3131 is affected by hydrogen peroxide [PMID 26339600].